MNXR134864: 6-methyl-octanoyl-ACP:malonyl-[acyl-carrier-protein] C-acyltransferase (decarboxylating)

Reaction: 8-methyl-3-oxo-decanoyl-ACP (MNXM10448) + CO2 (MNXM13) + ACP (MNXM740696) = Malonyl-acyl-carrierprotein- (MNXM731940) + 6-methyl-octanoyl-ACP (MNXM8195)
Not balanced or not checked.
Compounds:
- 8-methyl-3-oxo-decanoyl-ACP (MNXM10448; seedM:cpd11504)
- CO2 (MNXM13; chebi:16526), CO2, charge 0, SMILES O=C=O
- ACP (MNXM740696; seedM:cpd11493)
- Malonyl-acyl-carrierprotein- (MNXM731940; seedM:cpd11492)
- 6-methyl-octanoyl-ACP (MNXM8195; seedM:cpd11503)
EC numbers: 2.3.1.0

The same reaction in each source database:
- ModelSEED rxn05367 (6-methyl-octanoyl-ACP:malonyl-[acyl-carrier-protein] C-acyltransferase (decarboxylating)): Malonyl-acyl-carrierprotein- + 6-methyl-octanoyl-ACP = CO2 + ACP + 8-methyl-3-oxo-decanoyl-ACP
